Ortholog: D-alanyl-D-alanine carboxypeptidase
KEGG ortholog K01286
EC: 3.4.16.4

[Functional classification]
  KEGG Orthology (KO) > Not Included in Pathway or Brite > Unclassified: metabolism > Enzymes with EC numbers
  Enzymes > 3. Hydrolases > 3.4  Acting on peptide bonds (peptidases) > 3.4.16  Serine-type carboxypeptidases > 3.4.16.4  serine-type D-Ala-D-Ala carboxypeptidase

[Cross-references]
  GO: 0009002

[References]
  Duez C et al. Primary structure of the Streptomyces R61 extracellular DD-peptidase. 1. Cloning into Streptomyces lividans and nucleotide sequence of the gene. Eur J Biochem 162:509-18 (1987) PMID:3830154
  McDonough MA et al. Structures of two kinetic intermediates reveal species specificity of penicillin-binding proteins. J Mol Biol 322:111-22 (2002) doi:10.1016/s0022-2836(02)00742-8
